Rab11a (MGI:MGI:1858202)
GO-CAM causal activity model. Organism: Mus musculus.

Annotated activities:
- Rab11a has protein binding; input Prkg2 [PMID 18656450]
Other statements:
- Rab11a (located in cytoplasm) [PMID 18656450]
- Rab11a (located in membrane (part of testis)) [PMID 22139371]
- Rab11a (located in mitochondrion) [PMID 18614015]
- Rab11a (located in recycling endosome) [PMID 19061864]
- Rab11a (located in trans-Golgi network) [PMID 15229288]